Regulon: CcpA regulon
Species: Clostridium perfringens ATCC 13124
Database: RegPrecise 3
Biological process: Carbohydrate metabolism
Effector: HPr, phosphocarrier protein
Regulator family: LacI
Regulator locus tag: CPF_2863
Regulog: CcpA - Clostridia-1
Regulator type: Transcription factor
Regulation mode: repressor (activator)
Size: 52 genes in 28 operons
Method: comparative genomics reconstruction; positions are relative to the first gene's start codon

Regulated operons:
Operon CPF_0686-aroF-aroB-aroA-aroC
  Site: TTAAAAAAGTTTAGAA at -47 (score 4.1)
  CPF_0686: Hypothetical protein
  aroF (CPF_0687): 2-keto-3-deoxy-D-arabino-heptulosonate-7-phosphate synthase I beta (EC 2.5.1.54)
  aroB (CPF_0688): 3-dehydroquinate synthase (EC 4.2.3.4)
  aroA (CPF_0689): 5-enolpyruvylshikimate-3-phosphate synthase (EC 2.5.1.19)
  aroC (CPF_0690): Chorismate synthase (EC 4.2.3.5)
Operon CPF_0733-scrK
  Sites: AATAAAAATATTTCTT at -95 (score 4); ATGTAAATGTTTAACT at -57 (score 4.3)
  CPF_0733: Predicted sucrose transporter
  scrK (CPF_0734): Fructokinase (EC 2.7.1.4)
Operon fucO
  Site: ATTAAAAATATTTATT at -148 (score 4.3)
  fucO (CPF_1046): Lactaldehyde reductase (EC 1.1.1.77)
Operon nagJ
  Sites: TTGAAAACGATTTTAA at -128 (score 4.8); ATAAAAATGTATTAAA at -91 (score 4.1)
  nagJ (CPF_0875): O-N-acetylglucosaminidase (EC 3.2.1.169)
Operon gldA-dak
  Site: TAGTAAATGATTTTAT at -31 (score 4.4)
  gldA (CPF_0094): Glycerol dehydrogenase (EC 1.1.1.6)
  dak (CPF_0095): Dihydroxyacetone kinase, ATP-dependent (EC 2.7.1.29) / FAD-AMP lyase (cyclizing) (EC 4.6.1.15)
Operon glpF
  Site: TATTAAATGTTTATTA at -60 (score 4)
  glpF (CPF_1170): Glycerol uptake facilitator protein
Operon CPF_2879-glpF-glpP-glpK-glpA
  Site: TTGTTAAATTTTTAAT at -19 (score 4.2)
  CPF_2879: hypothetical protein
  glpF (CPF_2878): Glycerol uptake facilitator protein
  glpP (CPF_2877): Glycerol uptake operon antiterminator regulatory protein
  glpK (CPF_2876): Glycerol kinase (EC 2.7.1.30)
  glpA (CPF_2875): Glycerol-3-phosphate dehydrogenase (EC 1.1.5.3)
Operon ispF
  Site: ATATAAAATTTTATAT at -202 (score 4.1)
  ispF (CPF_2616): 2-C-methyl-D-erythritol 2,4-cyclodiphosphate synthase (EC 4.6.1.12)
Operon malE-malF-malG
  Sites: TTGAAAATGTTTTCTT at -183 (score 4.8); TTTAAAAAGATTTTAA at -128 (score 4.5)
  malE (CPF_2652): Maltose/maltodextrin ABC transporter, substrate binding periplasmic protein MalE
  malF (CPF_2651): maltose transport system permease protein MalF
  malG (CPF_2650): Maltose/maltodextrin ABC transporter, permease protein MalG
Operon sdaR
  Site: TTGTAAATGTTTAAAT at -131 (score 4.7)
  sdaR (CPF_0851): Sugar diacid utilization regulator SdaR
Operon nagE
  Site: AAGAAAACGTTTTAAA at -151 (score 4.8)
  nagE (CPF_1070): PTS system, N-acetylglucosamine-specific IIABC component (EC 2.7.1.69)
Operon nagE
  Site: TAGATAACTTTTATAT at -116 (score 4)
  nagE (CPF_0071): PTS system, N-acetylglucosamine-specific IIBC component (EC 2.7.1.69)
Operon fucI-fucK-fucU-fucA-fucP
  Site: AAGAAAACGTTTATAT at -93 (score 4.7)
  fucI (CPF_1048): L-fucose isomerase (EC 5.3.1.25)
  fucK (CPF_1049): L-fuculokinase( EC:2.7.1.51 )
  fucU (CPF_1050): L-fucose mutarotase (EC 5.1.3.n2)
  fucA (CPF_1051): L-fuculose phosphate aldolase (EC 4.1.2.17)
  fucP (CPF_1052): L-fucose:H+ symporter permease
Operon lacR
  Site: ATGTAAATGTTTAATA at -62 (score 4.6)
  lacR (CPF_0765): Transcription regulator of lactose utilization, AraC family
Operon CPF_1753
  Site: TTGAAAATATTTATAT at -50 (score 4.5)
  CPF_1753: Putative N-acetylmuramoyl-L-alanine amidase
Operon treB
  Site: ATTTTAAAGTTTAATT at -214 (score 4.2)
  treB (CPF_0541): PTS system, trehalose-specific IIB component (EC 2.7.1.69) / PTS system, trehalose-specific IIC component (EC 2.7.1.69)
Operon cggR-gapC-pgk
  Site: AAGAAAAAATTTTCTA at -112 (score 4.4)
  cggR (CPF_1512): Central glycolytic genes regulator
  gapC (CPF_1511): NAD-dependent glyceraldehyde-3-phosphate dehydrogenase (EC 1.2.1.12)
  pgk (CPF_1510): Phosphoglycerate kinase (EC 2.7.2.3)
Operon CPF_0556-CPF_0557-CPF_0558
  Site: AAGAAAATGTTTACAA at -48 (score 4.6)
  CPF_0556: Predicted N-acetylglucosamine ABC transporter, substrate-binding protein
  CPF_0557: Predicted N-acetylglucosamine ABC transporter, permease protein
  CPF_0558: Predicted N-acetylglucosamine ABC transporter, permease protein
Operon CPF_1064
  Sites: ATGAAAATGTTATCTT at -148 (score 4.6); TTTAAAAAAATTATTA at -76 (score 4.1)
  CPF_1064: Predicted transporter with diguanylate phosphodiesterase EAL domain
Operon CPF_1716-CPF_1715-CPF_1714
  Sites: AAGAAAACGATTAATT at -114 (score 4.6); TAGTAATCGTTTAAAA at -63 (score 4.2); AAGAAAAAATTAACAA at -48 (score 4.2)
  CPF_1716: PTS system, predicted N-acetylgalactosamine-specific IIB component (EC 2.7.1.69)
  CPF_1715: PTS system, predicted N-acetylgalactosamine-specific IIC component (EC 2.7.1.69)
  CPF_1714: PTS system, predicted N-acetylgalactosamine-specific IID component (EC 2.7.1.69)
Operon ptnA-manY-ptnD
  Site: TTGAAAATTTTTTAAA at -235 (score 4.5)
  ptnA (CPF_0818): PTS system, mannose-specific IIBA component (EC 2.7.1.69)
  manY (CPF_0819): PTS system, mannose-specific IIC component (EC 2.7.1.69)
  ptnD (CPF_0820): PTS system, mannose-specific IID component (EC 2.7.1.69)
Operon clpB
  Site: ATATAAATGATTTATT at -148 (score 4.3)
  clpB (CPF_1681): ATP-dependent chaperone ClpB
Operon glsA
  Sites: TTTTAAAAGATTTATA at -99 (score 4.3); TTGAAAATGTTATAAT at -75 (score 4.7)
  glsA (CPF_2251): Glutaminase (EC 3.5.1.2)
Operon pulA
  Site: TTGAAAACGTTATTAT at -106 (score 4.7)
  pulA (CPF_1087): Pullulanase (EC 3.2.1.41)
Operon CPF_0244
  Sites: TTAAAAATGTTAATAA at -223 (score 4.2); TTGAAAACGTTTAGAT at -129 (score 4.5); ATTAAAAAATTTTAAA at -28 (score 4.5)
  CPF_0244: Predicted hydrolase
Operon CPF_1911
  Site: AATTAAAAATTTAATT at -98 (score 4.1)
  CPF_1911: Hypothetical protein
Operon ccpA
  Sites: AAGAAAACGTTTTTTT at -152 (score 4.6); TTGAAAAAAAATTAAA at -138 (score 4.1)
  ccpA (CPF_2863): Catabolite control protein A, LacI family
Operon tal
  Sites: ATGATAAAGGTTACAT at -232 (score 4.1); ATGTAAACTTTAAATA at -128 (score 4.2)
  tal (CPF_0684): Transaldolase (EC 2.2.1.2)
